Source: MetaCyc pathway diagram

Processes:
1. a [heparan]-N-acetyl-α-D-glucosamine + H2O => acetate + H+ + a [heparan]-α-D-glucosamine
   catalysed by: NDST-3; NDST-2; NDST-4; NDST-1 [Golgi membrane]
2. a [heparan]-α-D-glucosamine + PAPS => a [heparan sulfate]-α-D-N-sulfoglucosamine + 3',5'-ADP
   catalysed by: NDST-1 [Golgi membrane]; NDST-3; NDST-2; NDST-4
3. a [heparan sulfate]-α-D-N-sulfoglucosamine + PAPS => 3',5'-ADP + a [heparan sulfate]-α-D-N-sulfoglucosamine 6-O-sulfate + H+
   catalysed by: [heparan-sulfate]-6-O-sulfotransferase 2 [Golgi membrane]; [heparan-sulfate]-6-O-sulfotransferase 3 [Golgi membrane]; [heparan-sulfate]-6-O-sulfotransferase 1 [Golgi membrane] (needs or is activated by protamine [Golgi membrane]) (inhibited by L-dithiothreitol [Golgi membrane])
4. PAPS + a [heparan sulfate]-α-D-N-sulfoglucosamine 6-O-sulfate => 3',5'-ADP + a [heparan sulfate]-α-D-N-sulfoglucosamine 3,6-O-bissulfate + H+
   catalysed by: [heparan sulfate]-glucosamine 3-O-sulfotransferase 1 [Golgi lumen]
5. a 3-O-[β-D-GlcA-(1→3)-β-D-Gal-(1→3)-β-D-Gal-(1→4)-β-D-Xyl]-L-seryl-[protein] + UDP-N-acetyl-α-D-glucosamine => UDP + a 3-O-[α-D-GlcNAc-(1→4)-β-D-GlcA-(1→3)-β-D-Gal-(1→3)-β-D-Gal-(1→4)-β-D-Xyl]-L-seryl-[protein] + H+
   catalysed by: glucuronyl-galactosyl-proteoglycan 4-α-N-acetylglucosaminyltransferase 1
6. UDP-α-D-glucuronate + a 3-O-[α-D-GlcNAc-(1→4)-β-D-GlcA-(1→3)-β-D-Gal-(1→3)-β-D-Gal-(1→4)-β-D-Xyl]-L-seryl-[protein] => UDP + H+ + a 3-O-[β-D-GlcA-(1→3)-α-D-GlcNAc-(1→4)-β-D-GlcA-(1→3)-β-D-Gal-(1→3)-β-D-Gal-(1→4)-β-D-Xyl]-L-seryl-[protein]
   catalysed by: exostosin complex (exostosin-2, exostosin-1)
7. a 3-O-[β-D-GlcA-(1→3)-α-D-GlcNAc-(1→4)-β-D-GlcA-(1→3)-β-D-Gal-(1→3)-β-D-Gal-(1→4)-β-D-Xyl]-L-seryl-[protein] + UDP-N-acetyl-α-D-glucosamine => a 3-O-[α-D-GlcNAc-(1→4)-β-D-GlcA-(1→3)-α-D-GlcNAc-(1→4)-β-D-GlcA-(1→3)-β-D-Gal-(1→3)-β-D-Gal-(1→4)-β-D-Xyl]-L-seryl-[protein] + UDP + H+
   catalysed by: exostosin complex (exostosin-2, exostosin-1); N-acetylglucosaminyl-proteoglycan 4-β-glucuronosyltransferase EXTL1
8. a 3-O-[α-D-GlcNAc-(1→4)-β-D-GlcA-(1→3)-α-D-GlcNAc-(1→4)-β-D-GlcA-(1→3)-β-D-Gal-(1→3)-β-D-Gal-(1→4)-β-D-Xyl]-L-seryl-[protein] => heparosan-[core protein]
9. PAPS + a [heparan sulfate]-α-D-N-sulfoglucosamine => H+ + 3',5'-ADP + a [heparan sulfate]-α-D-N-sulfoglucosamine 3-O-sulfate
   catalysed by: [heparan sulfate]-glucosamine 3-O-sulfotransferase 1 [Golgi lumen]
10. a [heparan sulfate]-α-D-N-sulfoglucosamine + PAPS => 3',5'-ADP + H+ + a [heparan sulfate]-α-D-N-sulfoglucosamine 3-O-sulfate
   catalysed by: [heparan sulfate]-glucosamine 3-O-sulfotransferase 2 [Golgi membrane]
11. a [heparan]-α-D-glucosamine + PAPS => a [heparan sulfate]-α-D-glucosamine 3-sulfate + 3',5'-ADP + H+
   catalysed by: [heparan sulfate]-glucosamine 3-O-sulfotransferase 3B1 [Golgi membrane]; [heparan sulfate]-glucosamine 3-O-sulfotransferase 3A1 [Golgi membrane]
12. a [heparan-sulfate]-β-D-glucuronate => a [heparan sulfate]-α-L-iduronate
   catalysed by: heparosan-N-sulfate-glucuronate 5-epimerase [Golgi membrane]
13. PAPS + a [heparan sulfate]-α-L-iduronate => 3',5'-ADP + a [heparan-sulfate]-2-O-sulfo-α-L-iduronate + H+
   catalysed by: 2OST [Golgi membrane]

Pathway name: heparan sulfate biosynthesis

Identifier: PWY-6558
